MNXR205241: reaction in the MetaNetX namespace

Reaction: NADH + acetyl-CoA + diphosphate + 5,6-Epoxy-(8Z)-Tetradecenoic Acid + AMP + H2O2 = 7,8-Epoxy-(4Z,10Z)-Hexadecadienoic Acid + ATP + CoA + O2 + NAD(+) + 2 H2O
Not balanced or not checked.

The same reaction in each source database:
- VMH HMR_1067: 2 Water + O2 + ATP + Nicotinamide adenine dinucleotide + Coenzyme A + 7,8-Epoxy-(4Z,10Z)-Hexadecadienoic Acid => Hydrogen peroxide + Nicotinamide adenine dinucleotide - reduced + Acetyl-CoA + AMP + Diphosphate + 5,6-Epoxy-(8Z)-Tetradecenoic Acid
